pirprofen
Homo sapiens, Comparative Toxicogenomics Database, MeSH C008924

Pirprofen results in increased expression of mRNA:
- BMP6, CXCL8, EREG, IL1B, IL24, MET, PID1, SLPI, TNFAIP6 (PMID 32816093)

Interactions in context:
- pirprofen inhibits the reaction [UGT2B7 protein results in increased chemical synthesis of aldosterone 18-glucuronide] (PMID 19740398)
- pirprofen inhibits the reaction [UGT2B7 protein results in increased glucuronidation of Aldosterone] (PMID 19740398)
